MNXR157876: Metabolism (Formation/Degradation) of GlyLysPhe

Reaction: L-lysine + glycine + L-phenylalanine = Glycyl-Lysyl-Phenylalanine + 2 H2O
Mass and charge balanced.

The same reaction in each source database:
- BiGG GLYLYSPHEr (Metabolism (Formation/Degradation) of GlyLysPhe): Glycine + L-Lysine + L-Phenylalanine = 2 H2O H2O + Glycyl-Lysyl-Phenylalanine
- VMH GLYLYSPHEr: 2 Water + Glycyl-Lysyl-Phenylalanine => Glycine + L-lysine + L-phenylalanine
